DUT (deoxyuridine triphosphatase)
Homo sapiens, PhosphoSitePlus regulatory sites

Protein type: DNA replication; EC 3.6.1.23; Hydrolase; Mitochondrial; Motility/polarity/chemotaxis; Nuclear receptor co-regulator; Nucleotide Metabolism - pyrimidine
UniProt: P33316-2

Modified sites with a known effect (1):
- S11 phosphorylation: SEETPAIsPSKRARP | function: intracellular localization; protein conformation | protein binding: KPNA2 (disrupted) | note: S11 phosphorylation excludes nuclear entry. | PMID 24311590
